Pentalenene biosynthesis: steps and enzymes across species

Class: Sesquiterpene biosynthesis. Curated in 2 organisms.

Sub-pathway: pentalenene from farnesyl diphosphate
Step 1 of 1:
- Pentalenene synthase (EC 4.2.3.7), 2 proteins: (2E,6E)-farnesyl diphosphate = pentalenene + diphosphate
